Reaction: NADH (MNXM10) + H(+) (MNXM1) + Phellandral (MNXM74856) = (1R,2R,4R)-dihydrocarveol (MNXM1108229) + NAD(+) (MNXM8)
Mass and charge balanced.

The same reaction in each source database:
- ModelSEED: NAD + (1R,2R,4R)-Dihydrocarveol = NADH + H+ + 4-isopropylcyclohexenecarbaldehyde

Names: alcohol dehydrogenase [NAD(P)+]; ALCOHOL-DEHYDROGENASE-NADP+-RXN.c.metaexp.CPD-10027_CPD-12467_NAD_NADH; alcohol dehydrogenase [NAD(P)]; alcohol:NAD(P)+ oxidoreductase; aldehyde reductase (NADPH/NADH); retinal reductase; alcohol dehydrogenase [NAD(P)(+)]
EC numbers: 1.1.1.71 (alcohol dehydrogenase [NAD(P)(+)])
Source identifiers: ModelSEED rxn35763
MetaNetX MNXR181099
